Aminosalicylate sodium (USP)
KEGG drug D00875
Also called: Parasal sodium (TN)

## Properties
  Formula: C7H6NO3. 2H2O. Na
  Exact mass: 211.0457
  Mol weight: 211.15

## Efficacy
  Antibacterial (tuberculostatic)

## Class
  Antibacterial
  DG01966  Antitubercular

## Classification
  Anatomical Therapeutic Chemical (ATC) classification > J ANTIINFECTIVES FOR SYSTEMIC USE > J04 ANTIMYCOBACTERIALS > J04A DRUGS FOR TREATMENT OF TUBERCULOSIS > J04AA Aminosalicylic acid and derivatives > J04AA01 4-Aminosalicylic acid
  Anatomical Therapeutic Chemical (ATC) classification > J ANTIINFECTIVES FOR SYSTEMIC USE > J04 ANTIMYCOBACTERIALS > J04A DRUGS FOR TREATMENT OF TUBERCULOSIS > J04AA Aminosalicylic acid and derivatives > J04AA02 Sodium aminosalicylate
  Drug groups > Antibacterial > DG01966  Antitubercular > DG00638  Aminosalicylic acid
  Antimicrobials > Antibacterials > Folic acid biosynthesis inhibitor > Aminosalicylic acid

## Comment
  Aminosalicylic acid derivative
  ATC code: J04AA01 J04AA02
  Chemical structure group: DG00638

## Cross-references
  CAS: 6018-19-5
  PubChem: 7847940
  LigandBox: D00875
  NIKKAJI: J1.646.983A
